Caption: Chart explaining the possible mechanism of 20E counteracting insulin pathway to stop larval growth and determine body size. The 20E titer increased during metamorphosis in H. armigera (, ). INSR played roles to promote insect larval growth and 20E production to the critical titer by repressing FoxO nuclear localization during larval feeding stages (). The critical 20E titer upregulated PTEN expression to keep FoxO nucleus localization, which initiated PTP1B expression to dephosphorylate INSRβ () and repressed INSRβ expression (). The decrease in INSR levels and phosphorylation weakened its inhibition on FoxO nuclear localization. Thereby 20E counteracted insulin pathway, stopped growth, initiated metamorphosis (larval cells apoptosis and adult tissues proliferation), and accumulated hemolymph glucose levels for imaginal discs growth in ILPs reach condition. 5F, fifth instar feeding larvae (about fifth instar 0 h–36 h); 5M, fifth instar molting larvae (about fifth instar 36 h–56 h); Adult, the whole body of adult; F, feeding; M, larval molting; MM, metamorphic molting; P, pupae; P 0–P 8, 0-day-old to 8-day-old pupae; sixth-6 h–sixth-120 h, time stages of sixth instar larvae.
Paper: The steroid hormone 20-hydroxyecdysone counteracts insulin signaling via insulin receptor dephosphorylation. Yan-Li Li, et al. J Biol Chem. 2021;296:100318. PMC7949120, F10
Pathway figure: Chart explaining the possible mechanism of 20E counteracting insulin pathway to stop larval growth and determine body size
